A KEGG ortholog group

Reactions catalysed:
* (S)-3-Hydroxy-3-methylglutaryl-CoA <=> Acetyl-CoA + Acetoacetate (R01360)
* 3-Hydroxy-3-(4-methylpent-3-en-1-yl)glutaryl-CoA <=> 7-Methyl-3-oxo-6-octenoyl-CoA + Acetate (R08090)

Pathways:
* Valine, leucine and isoleucine degradation (map00280)
* Butanoate metabolism (map00650)
* Pinene, camphor and geraniol degradation (map00907)
* Metabolic pathways (map01100)
* Microbial metabolism in diverse environments (map01120)
* Peroxisome (map04146)

Modules:
* Leucine degradation, leucine => acetoacetate + acetyl-CoA (M00036)
* Ketone body biosynthesis, acetyl-CoA => acetoacetate/3-hydroxybutyrate/acetone (M00088)

Diseases:
* 3-Hydroxy-3-methylglutaryl-CoA lyase deficiency (H00179)

Functional classification:
* Enzymes > 4. Lyases > 4.1  Carbon-carbon lyases > 4.1.3  Oxo-acid-lyases > 4.1.3.4  this ortholog

Name of this ortholog: hydroxymethylglutaryl-CoA lyase
KEGG ortholog K01640
Symbol: HMGCL, hmgL
EC: 4.1.3.4

Genes in model organisms:
* Homo sapiens (human): HMGCL, HMGCLL1
* Mus musculus (house mouse): Hmgcl, Hmgcll1
* Drosophila melanogaster (fruit fly): Hmgcl
* Caenorhabditis elegans (nematode): Y71G12B.10
* Arabidopsis thaliana (thale cress): AT2G26800
* Bacillus subtilis subsp. subtilis 168: yngG
* Rattus norvegicus (rat): Hmgcll1, Hmgcl
* Danio rerio (zebrafish): hmgcl, hmgcll1
* Oryza sativa japonica (Japanese rice): 4326266, 4349718, 4351434
* Pseudomonas aeruginosa PAO1: liuE

Cross-references:
* COG: COG0119
* GO: 0004419

References:
* Pie J et al. Molecular genetics of HMG-CoA lyase deficiency. Mol Genet Metab 92:198-209 (2007) doi:10.1016/j.ymgme.2007.06.020
* Montgomery C et al. Identification and characterization of an extramitochondrial human 3-hydroxy-3-methylglutaryl-CoA lyase. J Biol Chem 287:33227-36 (2012) doi:10.1074/jbc.M112.393231
